Space filling model of GPCR-mediated invasion of cardiovascular cells
The kallikrein-kinin system in experimental Chagas disease: a paradigm to investigate the impact of inflammatory edema on GPCR-mediated pathways of host cell invasion by Trypanosoma cruzi. Julio Scharfstein, et al. Front Immunol. 2012;3:396. PMC3555122, F3

Space filling model of GPCR-mediated invasion of cardiovascular cells. Based on the unified model of T. cruzi invasion proposed by , the scheme illustrates how GPCRs (including BKRs/ETRs) originally confined to lipid rafts or caveolae (left side of panel) might be incorporated into the molecular platforms that coalesce around ceramide-enriched vesicles generated by the housekeeping mechanisms of plasma membrane repair from cellular wounds. According to Fernandes and Andrews, extracellular calcium influx resulting from cell wounds (center of panel) trigger Ca2+-regulated lysosomal exocytosis, which in turn leads to the secretion of acid sphingomyelinase (ASM). Acting pericellularly, ASM generates ceramide-enriched endocytic vesicles. Next, BKRs, ETRs, along with several other GPCRs partners and several accessory signaling molecules translocate from lipid rafts/caveolae into the ceramide-platforms. In the resting state, signal transduction via BK2R/ETAR/ETBR (cross-talk) may likely depend on formation of homo or hetero-oligomers in multimolecular platforms coalescing in ceramide-enriched vesicles. During inflammation, the repertoire of GPCRs in the ceramide-rich endocytic vesicles is modified by the incorporation of inducible molecules, such as BK1R and CPM. ET-1 (host cell origin/autocrine route) and des-Arg-kinins (released from surface bound HK by cruzipain, then subsequently metabolized by CPM) bind to their respective GPCRs (ETAR/ETBR and BK1Rs). Feedback cycles might enhance the efficiency of the housekeeping plasma-membrane repair mechanisms via BKR/ETR-driven (i) induction of the canonical pathway of Ca2+-regulated lysosomal exocytosis and/or (ii) induction of the calcium-dependent lysosomal fusion with the nascent parasitophorous vacuole () and/or PIK3-dependent retention signals ().

Candidate Homo sapiens genes, from OCR of the figure and alias matching: HPS1
